Reaction: 1-16:1(9Z)-2-lysophosphatidylcholine + (9Z)-octadecenoyl-CoA = Phosphatidylcholine(16:1(9Z)/18:1(9Z)) + CoA
Not balanced or not checked.
Compounds:
- 1-16:1(9Z)-2-lysophosphatidylcholine (MNXM1091650; biggM:1agpc161)
- (9Z)-octadecenoyl-CoA (MNXM1364155; chebi:57387), C39H64N7O17P3S, charge -4, SMILES CCCCCCCC/C=C\CCCCCCCC(=O)SCCNC(=O)CCNC(=O)[C@H](O)C(C)(C)COP(=O)([O-])OP(=O)([O-])OC[C@H]1O[C@@H](N2C=NC3=C2N=CN=C3N)[C@H](O)[C@@H]1OP(=O)([O-])[O-]
- Phosphatidylcholine(16:1(9Z)/18:1(9Z)) (MNXM1093736; biggM:pc1619Z1819Z)
- CoA (MNXM727276; chebi:57287), C21H32N7O16P3S, charge -4, SMILES CC(C)(COP(=O)([O-])OP(=O)([O-])OC[C@H]1O[C@@H](N2C=NC3=C2N=CN=C3N)[C@H](O)[C@@H]1OP(=O)([O-])[O-])[C@@H](O)C(=O)NCCC(=O)NCCS

The same reaction in each source database:
- BiGG: Coenzyme A + Phosphatidylcholine(16:1(9Z)/18:1(9Z)) = Octadecenoyl-CoA (n-C18:1CoA) + 1-16:1(9Z)-2-lysophosphatidylcholine

Names: 2-lysophosphatidylcholine O-acyl transferase (16:1(9Z)/18:1(9Z))

Source identifiers: BiGG LPCAT_HDE_OLE_sn2_c
MetaNetX MNXR159268
